prpf3 (ZFIN:ZDB-GENE-040823-3)
Organism: Danio rerio
Type: Gene Ontology causal activity model

Annotated activities:
- prpf3 acts causally upstream of or within retina development in camera-type eye [mutant phenotype: PMID 18552388]